Relations of Homo sapiens TMEM178B in Comparative Toxicogenomics Database, through Pathway Commons
Gene-to-gene relations here were derived automatically, often by joining two papers through a shared chemical. They need not mean that one gene acts on the other.

TMEM178B has its expression controlled by TGFB1 [PMID 30165855].
TMEM178B is affected by 17beta-estradiol [PMID 30165855]; 2-palmitoylglycerol [PMID 37199045]; Licochalcone B [PMID 33647349]; N(alpha)-methyl-L-tryptophan [PMID 31054353]; O-methyleugenol [PMID 32234424]; aflatoxin B1 [PMID 23630614, 32234424]; aristolochic acid A [PMID 33212167]; benzo[a]pyrene [PMID 30157460]; benzo[e]pyrene [PMID 30157460]; bisphenol A [PMID 31601247]; bisphenol F [PMID 31601247]; cyclosporin A [PMID 27989131]; diallyl trisulfide [PMID 34995734]; doxorubicin [PMID 29803840]; fulvestrant [PMID 31601247]; methapyrilene [PMID 30157460]; paracetamol [PMID 29067470, 33387578]; perfluorooctane-1-sulfonic acid [PMID 32588087]; sulforaphane [PMID 31838189].